# PCDHA8
Organism: Homo sapiens
Protein name: Protocadherin alpha-8

Receptors in cell-cell communication lists:
ITGB1 (Integrin beta-1): listed by NicheNet v2
PCDHA8 (Protocadherin alpha-8): listed by CellChatDB v2; PCDH signalling; cell-cell contact; PMID 35253643, 32694982